Caption: Signalling pathways in wild-type and mutant KRAS cells. (A) KRAS plays a crucial role in signalling through the MAPK pathway, the PI3K–Akt–mTOR pathway and the NF-kB pathway. (B) Mutations in KRAS result in enhanced GTP-loading, causing aberrant activation of the MAPK pathway.
Paper: How to manage KRAS G12C-mutated advanced non-small-cell lung cancer. Biagio Ricciuti, et al. Drugs Context. 2022;11:2022-7-4. PMC9677952, F1
Pathway figure: How to manage KRAS G12C-mutated advanced non-small-cell lung cancer
